MNXR194531: reaction in the MetaNetX namespace

Reaction: hnu (MNXM517) + 7-dehydrocholesterol (MNXM730454) = previtamin D3 (MNXM727723)
Not balanced or not checked.
Compounds:
- hnu (MNXM517; chebi:30212)
- 7-dehydrocholesterol (MNXM730454; chebi:17759), C27H44O, charge 0, SMILES CC(C)CCC[C@@H](C)[C@H]1CC[C@H]2C3=CC=C4C[C@@H](O)CC[C@]4(C)[C@H]3CC[C@]12C
- previtamin D3 (MNXM727723; chebi:8403), C27H44O, charge 0, SMILES CC1=C(/C=C\C2=CCC[C@]3(C)[C@@H]([C@H](C)CCCC(C)C)CC[C@@H]23)C[C@@H](O)CC1

The same reaction in each source database:
- Rhea 65976: 7-dehydrocholesterol + hnu = previtamin D3
